CoA synthesis in Homo sapiens
Subsystem of Swainston2016 - Reconstruction of human metabolic network (Recon 2.2) (BioModels MODEL1603150001), a genome-scale metabolic model of Homo sapiens. It holds 17 reactions and 10 genes.

1. pantothenate kinase, EC 2.7.1.33
   ATP(4-) + pantothenic acid => ADP(3-) + H+ + (R)-4'-phosphonatopantothenate(3-)  (cytoplasm)
   Genes: PANK2 or PANK3 or PANK4 or PANK1

2. phosphopantothenate-cysteine ligase, EC 6.3.2, 6.3.2.5
   ATP(4-) + L-cysteine + (R)-4'-phosphonatopantothenate(3-) => H+ + AMP(2-) + diphosphate(3-) + N-[(R)-4-phosphonatopantothenoyl]-L-cysteinate(3-)  (cytoplasm)
   Genes: PPCS

3. phosphopantothenoylcysteine decarboxylase, EC 4.1.1.36
   H+ + N-[(R)-4-phosphonatopantothenoyl]-L-cysteinate(3-) => CO2 + pantetheine 4'-phosphate(2-)  (cytoplasm)
   Genes: PPCDC
   Evidence: PMID 11923312

4. Phosphopantetheine adenylyltransferase (EC 2.7.7.3)
   ATP(4-) + H+ + pantetheine 4'-phosphate(2-) => diphosphate(3-) + 3'-dephospho-CoA(2-)  (cytoplasm)
   Genes: COASY

5. dephospho-CoA kinase, EC 2.7.1.24
   ATP(4-) + 3'-dephospho-CoA(2-) => ADP(3-) + H+ + coenzyme A(4-)  (cytoplasm)
   Genes: COASY

6. ATP:pantothenate 4-phosphotransferase Pantothenate and CoA biosynthesis EC:2.7.1.33
   ATP(4-) + pantetheine <=> ADP(3-) + H+ + pantetheine 4'-phosphate(2-)  (cytoplasm)
   Genes: PANK2 or PANK3 or PANK4 or PANK1
   Evidence: PMID 13163064, 15105273, 15659606

7. Dephospho-CoA nucleotidohydrolase Pantothenate and CoA biosynthesis EC:3.6.1.9
   H2O + 3'-dephospho-CoA(2-) <=> 2 H+ + AMP(2-) + pantetheine 4'-phosphate(2-)  (cytoplasm)
   Genes: ENPP1 or ENPP3
   Evidence: PMID 11579996, 11946484

8. (R)-4-Phosphopantothenate:L-cysteine ligase EC:6.3.2.5
   L-cysteine + CTP(4-) + (R)-4'-phosphonatopantothenate(3-) => H+ + diphosphate(3-) + CMP(2-) + N-[(R)-4-phosphonatopantothenoyl]-L-cysteinate(3-)  (cytoplasm)
   Genes: PPCS
   Evidence: PMID 11923312, 12906824, 15893380

9. pantothenate kinase (mitochondrial), EC 2.7.1.33
   ATP(4-) + pantothenic acid => H+ + ADP(3-) + (R)-4'-phosphonatopantothenate(3-)  (mitochondrion)
   Genes: PANK2
   Evidence: PMID 11479594, 11923312, 12554685
   Note: IT based on In Hoertnagel et al, 2003, Human Mol. genetics, 12(3), 321-327,

10. ATP:pantothenate 4-phosphotransferase Pantothenate and CoA biosynthesis EC:2.7.1.33
   ATP(4-) + pantetheine => H+ + ADP(3-) + pantetheine 4'-phosphate(2-)  (mitochondrion)
   Genes: PANK2 or PANK3 or PANK4 or PANK1
   Evidence: PMID 13163064, 15105273, 15659606

11. ATP:pantetheine-4-phosphate adenylyltransferase Pantothenate and CoA biosynthesis EC:2.7.7.3
   H+ + ATP(4-) + pantetheine 4'-phosphate(2-) => diphosphate(3-) + 3'-dephospho-CoA(2-)  (mitochondrion)
   Genes: COASY
   Evidence: PMID 11923312, 11994049, 13163064, 15893380

12. ATP:dephospho-CoA 3-phosphotransferase Pantothenate and CoA biosynthesis EC:2.7.1.24
   ATP(4-) + 3'-dephospho-CoA(2-) => H+ + coenzyme A(4-) + ADP(3-)  (mitochondrion)
   Genes: COASY
   Evidence: PMID 11923312, 11994049, 13163064, 15893380

13. N-[(R)-4-Phosphopantothenoyl]-L-cysteine carboxy-lyase Pantothenate and CoA biosynthesis EC:4.1.1.36
   H+ + N-[(R)-4-phosphonatopantothenoyl]-L-cysteinate(3-) <=> CO2 + pantetheine 4'-phosphate(2-)  (mitochondrion)
   Genes: PPCDC
   Evidence: PMID 11923312, 13630913, 15893380, 4459135, 6061681

14. N-((R)-Pantothenoyl)-L-cysteine carboxy-lyase Pantothenate and CoA biosynthesis EC:4.1.1.30
   H+ + N-[(R)-pantothenoyl]-L-cysteinate => CO2 + pantetheine  (cytoplasm)
   Evidence: PMID 13163064

15. 3-hydroxyisobutyryl-CoA hydrolase beta-Alanine metabolism / Propanoate metabolism EC:3.1.2.4
   H2O + 3-hydroxypropanoyl-CoA(4-) => H+ + coenzyme A(4-) + 3-hydroxypropionate  (mitochondrion)
   Genes: HIBCH
   Evidence: PMID 10989434, 8188708, 8824301

16. Pyrophasphatase (dephospho-CoA, extracellular), EC 3.6.1.9
   H2O + 3'-dephospho-CoA(2-) => 2 H+ + AMP(2-) + pantetheine 4'-phosphate(2-)  (extracellular space)

17. Phosphatase, Extracellular, EC 3.1.3.-
   H2O + pantetheine 4'-phosphate(2-) => phosphate + pantetheine  (extracellular space)

Genes: COASY, PANK2, PANK3, PANK4, PANK1, PPCDC, PPCS, ENPP1, ENPP3, HIBCH